MNXR157749: reaction in the MetaNetX namespace

Reaction: alpha-D-glucose (MNXM1105027) [side 1] + phosphoenolpyruvate (MNXM73) [side 2] = alpha-D-glucose 6-phosphate (MNXM1105855) [side 2] + pyruvate (MNXM23) [side 2]
Mass and charge balanced. Transport between compartments.
Compounds:
- alpha-D-glucose (MNXM1105027; chebi:17925), C6H12O6, charge 0, SMILES OC[C@H]1O[C@H](O)[C@H](O)[C@@H](O)[C@@H]1O
- phosphoenolpyruvate (MNXM73; chebi:58702), C3H2O6P, charge -3, SMILES C=C(OP(=O)([O-])[O-])C(=O)[O-]
- alpha-D-glucose 6-phosphate (MNXM1105855; chebi:58225), C6H11O9P, charge -2, SMILES O=P([O-])([O-])OC[C@H]1O[C@H](O)[C@H](O)[C@@H](O)[C@@H]1O
- pyruvate (MNXM23; chebi:15361), C3H3O3, charge -1, SMILES CC(=O)C(=O)[O-]

The same reaction in each source database:
- BiGG GLCADpts: Pyruvate [cytosol] + Alpha-D-glucose 6 phosphate [cytosol] = Phosphoenolpyruvate [cytosol] + Alpha D-glucose [extracellular]
